Malonyl-CoA biosynthesis in Populus alba (White poplar)

Class: Lipid metabolism

Sub-pathway: malonyl-CoA from acetyl-CoA
Step 1 of 1: Acetyl-coenzyme A carboxylase carboxyl transferase subunit beta, chloroplastic, gene accD, UniProt Q14FE8, EC 2.1.3.15
  N(6)-carboxybiotinyl-L-lysyl-[protein] + acetyl-CoA = N(6)-biotinyl-L-lysyl-[protein] + malonyl-CoA [RHEA:54728]
  Cofactors: Zn(2+)
  Location: Plastid, chloroplast stroma
  Function: Component of the acetyl coenzyme A carboxylase (ACC) complex. Biotin carboxylase (BC) catalyzes the carboxylation of biotin on its carrier protein (BCCP) and then the CO(2) group is transferred by the transcarboxylase to acetyl-CoA to form malonyl-CoA.
  Evidence for the pathway: by sequence model
